Regulator: PB28 dihydrochloride
Type: chemical
Organism: Homo sapiens
Identifier: CID:46861545

Targets:
PB28 dihydrochloride (chemical) up-regulates the activity of TMEM97 by chemical activation. PMID 16891467
PB28 dihydrochloride (chemical) down-regulates the activity of SIGMAR1 by chemical inhibition. PMID 16891467